A KEGG ortholog group

Functional classification
  KEGG Orthology (KO) > Brite Hierarchies > Protein families: genetic information processing > Transcription factors
  Transcription factors > Eukaryotic type > Helix-turn-helix > Homeo domain ANTP: NKL

This ortholog is brain-specific homeobox protein.
KEGG ortholog K24874
Symbol: BSX

Genes in model organisms
  Homo sapiens (human): BSX
  Mus musculus (house mouse): Bsx
  Drosophila melanogaster (fruit fly): bsh
  Rattus norvegicus (rat): Bsx
  Danio rerio (zebrafish): bsx

References
  Chu HY and Ohtoshi A. Cloning and functional analysis of hypothalamic homeobox gene Bsx1a and its isoform, Bsx1b. Mol Cell Biol 27:3743-9 (2007) PMID:17353277
